Curated chemical-gene interactions, Comparative Toxicogenomics Database
Organism: organism not stated

The compound results in increased expression of protein:
- APOA1 (PMID 17682119)

The compound results in increased stability of mRNA:
- APOA1 (PMID 17682119)

Compound: Glucosamine (MeSH D005944)
